Organism: Saccharomyces cerevisiae S288C
Source: Saccharomyces Genome Database

Targets (4):
- PHO89 (YBR296C), Pho89p: microarray RNA expression level
- IZH3 (YLR023C), Izh3p: chromatin immunoprecipitation-chip
- TOS6 (YNL300W), Tos6p: microarray RNA expression level
- AKR2 (YOR034C), putative palmitoyltransferase AKR2: microarray RNA expression level

Regulator: AZF1
Regulator gene: YOR113W, Azf1p
